SL biosynthesis: Lactosylceramide (secondary substrate) sulfation in medial Golgi cisternae enabled by GAL3ST1 (Human)
GO-CAM causal activity model. Organism: Homo sapiens.

Activities:
1. adenylylsulfate kinase activity, enabled by PAPSS1 [PMID 14747722]
   5'-adenylyl sulfate(2-) (located in cytosol) + ATP(4-) (located in cytosol) => 3'-phosphonato-5'-adenylyl sulfate(4-) (located in cytosol) + ADP(3-) (located in cytosol) [PMID 14747722]
   occurs in: cytosol [PMID 22242175]
   part of: 3'-phosphoadenosine 5'-phosphosulfate biosynthetic process (part of sphingolipid biosynthetic process) [PMID 14747722]

2. 3'-phosphoadenosine 5'-phosphosulfate transmembrane transporter activity, enabled by SLC35B2 [PMID 12716889]
   3'-phosphonato-5'-adenylyl sulfate(4-) (located in cytosol) => 3'-phosphonato-5'-adenylyl sulfate(4-) (located in lumenal side of medial-Golgi cisterna membrane) [PMID 12716889]
   occurs in: Golgi medial cisterna membrane [PMID 39484492]
   part of: 3'-phosphoadenosine 5'-phosphosulfate transport (part of glycosphingolipid biosynthetic process) [PMID 12716889]

3. galactosylceramide sulfotransferase activity, enabled by GAL3ST1 [PMID 8830034]
   beta-D-galactosyl-(1->4)-beta-D-glucosyl-(1<->1)-N-acylsphingosine (located in lumenal side of medial-Golgi cisterna membrane) + 3'-phosphonato-5'-adenylyl sulfate(4-) (located in lumenal side of medial-Golgi cisterna membrane) => 1-(3-O-sulfo-beta-D-galactosyl-(1->4)-beta-D-glucosyl)-N-acylsphingosine(1-) (located in lumenal side of medial-Golgi cisterna membrane) + adenosine 3',5'-bismonophosphate(4-) (located in lumenal side of medial-Golgi cisterna membrane) [GO_REF:0000024]
   occurs in: lumenal side of medial-Golgi cisterna membrane [PMID 30497846]
   part of: glycosphingolipid biosynthetic process [PMID 8830034]

Gene products: GAL3ST1, PAPSS1, SLC35B2